Text mining of the figure suggests these Homo sapiens genes: PIK3R1, HK2, DGAT2
Text mining of the figure suggests these Mus musculus genes: Pik3r1, Hk2, fa, Dgat2

Caption: In this scheme some of the key mechanisms influencing temporal control of cardiac metabolism and redox tone are summarized in the cardiomyocyte. Dashed lines depict metabolic pathways. Italics depicts examples of clock regulated genes. In this model, circadian-dependent transcriptional regulation in the nucleus (represented by the clock at an arbitrary time of day) controls the protein levels of key metabolic proteins (examples shown here are Pik3r1, phosphoinositide-3-kinase regulator subunit 1; Hk2, hexokinase 2 and Glut 4 Glut4, glucose transporter isoform 4; and Dgat2, diacylglycerol O-acyltransferase 2). This leads to changes in protein expression and substrate uptake/utilization, which in turn affects both mitochondria function and the hexose monophosphate pathway (HMP). A further level of regulation is provided by the impact of neurohumoral factors on glucose and fatty acid metabolism, as described in the text. The net effect is to integrate ATP (adenosine triphosphate) demand with metabolism, therefore meeting fluctuations in metabolic/energetic demands during the light/day cycle. The interface with redox signaling occurs at a number of levels, some of which involve the transcription factor Nrf2 (nuclear factor (erythroid-derived 2)-like 2). Increased levels of Nrf2 in the nucleus controls levels of glutathione (GSH) in the cell and the redox tone. Higher levels of GSH attenuate ROS (reactive oxygen species) signaling by changing the steady state levels of ROS signaling molecules such as H2O2, which can be generated by the mitochondria.
Paper: An Overview of the Emerging Interface Between Cardiac Metabolism, Redox Biology and the Circadian Clock. Rodrigo A. Peliciari-Garcia, et al. Free Radic Biol Med. 2018 May 1;119:75-84. PMC6314011, F3
Pathway figure: The interplay between intrinsic (i.e., circadian clock) and neurohumoral factors in circadian control of both metabolism and redox tone
